Organism: Shewanella sp MR-7
Source: RegPrecise 3
Regulator type: RNA regulatory element
Size: 4 genes in 1 operons
Method: comparative genomics reconstruction; positions are relative to the first gene's start codon

Regulated operons:
Operon leuA-leuB-leuC-leuD
  Element: GATAGATAGGCAAAG... at -109 (score 21.9)
  leuA (Shewmr7_0368): 2-isopropylmalate synthase (EC 2.3.3.13)
  leuB (Shewmr7_0369): 3-isopropylmalate dehydrogenase (EC 1.1.1.85)
  leuC (Shewmr7_0370): 3-isopropylmalate dehydratase large subunit (EC 4.2.1.33)
  leuD (Shewmr7_0371): 3-isopropylmalate dehydratase small subunit (EC 4.2.1.33)

Regulon: Leu_leader regulon
Biological process: Branched-chain amino acid biosynthesis
Regulator family: RF00512
Regulog: Leu_leader - Shewanellaceae
